Pathway figure: KEGG histidine metabolism pathway overlaid with differential gene expression profiles of P
Paper: Transcriptome analysis of Pantoea rara mutants reveals the underlying complexity of bacterial phosphate solubilization. Holly Hone, et al. Microbiol Spectr. 2026 Feb;14(2). PMC12889132, F7

Caption: KEGG histidine metabolism pathway overlaid with differential gene expression profiles of P. rara wild-type and mutant strains, with RSP (R2A) as the baseline. The KEGG histidine metabolism pathway (map00340) is displayed with gene expression fold change mapped onto the pathway nodes, highlighting how histidine-associated genes are transcriptionally modulated in response to phosphate conditions and UV-induced mutations. Each gene node in the KEGG pathway is colored according to Wald test-derived LFC (WT in the first third, P+ in the middle third, P− in the last third) in expression of that gene between LSP and RSP at day 8. The mutated hisG gene is highlighted in red
